# The Nanodisc (ND) Family (TC 8.D.4)

Transporter Classification Database family. Class 8: Accessory Factors Involved in Transport; subclass 8.D: .

The Nanodisc (ND) Family The advent of amphiphilic copolymers enables integral membrane proteins to be solubilized into stable 10-30 nm native nanodiscs to resolve their multisubunit structures, post-translational modifications, endogenous lipid bilayers, and small molecule ligands (Brown et al. 2021). This has positioned biological membrane:protein assemblies (memteins) as fundamental functional units of cellular membranes. Brown et al. 2021 reviewed copolymer design strategies and methods for the characterization of transmembrane proteins within native nanodiscs by cryo-electron microscopy (cryo-EM), transmission electron microscopy (TEM), nuclear magnetic resonance (NMR) spectroscopy, electron paramagnetic resonance (EPR), X-ray diffraction, surface plasmon resonance (SPR), and mass spectrometry (MS). Nanodiscs consist of a patch of a planar lipid bilayer that is encircled by different biopolymers to form particles of defined and tunable size. Klöpfer and Hagn 2019 provided an overview of available membrane mimetics, including nanodiscs, amphipols (TC# 8.D.1) and bicelles (TC#8.A.5), that are suitable for high-resolution NMR spectroscopy. They described how these membrane mimetics can facilitate NMR studies on the structures and dynamics of membrane proteins. Cryogenic electron microscopy (cryo-EM) studies of the mitochondrial pyruvate carrier, MPC2, reconstituted into nanodiscs of synthetic copolymers has been used to solve the structure of this protein (Quesñay et al. 2020).

The Nanodisc platform provides a self-assembled system that renders typically insoluble protein targets, such as receptors, transporters, enzymes, and viral antigens, soluble in aqueous media in a native-like bilayer environment that maintain a target's functional activity (Sligar and Denisov 2021). By providing a bilayer surface of defined composition and structure, nanodiscs have found great utility in the study of cellular signaling complexes that assemble on a membrane surface. Nanodiscs provide a nanometer scale vehicle for the in vivo delivery of amphipathic drugs, therapeutic lipids, tethered nucleic acids, imaging agents and active protein complexes. This means of generating nanoscale lipid bilayers has spawned the successful use of numerous other polymer and peptide amphipathic systems (Sligar and Denisov 2021).

In some nanodiscs, the half torus, composed of short chain lipids, can be replaced by proteins (Dufourc 2021). This renders the nano-objects less fragile as they can be used to stabilize membrane protein assemblies to be studied, for example, by electron microscopy. Internal dynamics is similar to liposomes except that the phase transition is abolished, possibly due to lateral constrains imposed by the toroidal proteins limiting the disc size. Advantages and drawbacks of both nanoplatforms have been discussed (Dufourc 2021). Nanodiscs and other lipid-scaffolding polymers, such as styrene maleic acid (SMA) (see TC# 8.D.3), however, open new and promising avenues to explore the function-dynamics relationships of membrane proteins as well as between membrane proteins and their surrounding lipid environment (Bibow 2019). Saposin A picodiscs comprise a new platform broadly applicable to mass spectrometry studies of membrane proteins (Zhou et al. 2021).

Phospholipid bilayer nanodiscs are stable and tunable membrane mimetic for the study of membrane proteins (Padmanabha Das et al. 2020). The size of the nanodiscs that can be produced is usually limited to ~ 16 nm. Advances in nanodisc engineering such as covalently circularized nanodiscs (cND) and DNA corralled nanodiscs (DCND) have opened up the possibility of engineering nanodiscs of size up to 90 nm. This enables widening the application of nanodiscs from single membrane proteins to investigating large protein complexes and biological processes such as virus-membrane fusion and synaptic vesicle fusion (Nasr 2020). Another aspect of exploiting the large available surface area of these nanodiscs could be to engineer more realistic membrane mimetic systems with features such as membrane asymmetry and curvature. Padmanabha Das et al. 2020 discuss technical developments in nanodisc technology, leading to construction of large nanodiscs, and they examine some of the implicit applications.

Mechanotransduction processes occur during magnetomechanical neuromodulation mediated by magnetic nanodiscs (Gomez et al. 2023). Magnetic nanotechnologies have emerged as non-invasive neuromodulation approaches with high spatiotemporal control. Gomez et al. 2023 developed a wireless force-induced neurostimulation platform utilizing micro-sized magnetic discs (MDs) and low-intensity alternating magnetic fields (AMFs). When targeted to the cell membrane, MDs AMFs-triggered mechanoactuation enhances specific cell membrane receptors resulting in cell depolarization. Neuronal activity in primary rat cortical neurons is evoked by the AMFs-triggered actuation of targeted MDs. Ion channel chemical inhibition suggests that magnetomechanical neuromodulation results from MD actuation on Piezo1 and TRPC1 mechanosensitive ion channels. The actuation mechanisms depend on MDs size, with cell membrane stretch and stress caused by the MDs torque being the most dominant (Gomez et al. 2023).